Selenocysteinyl-tRNA(Sec) biosynthesis in Saccharolobus solfataricus (strain ATCC 35092 / DSM 1617 / JCM 11322 / P2) (Sulfolobus solfataricus)

Class: Aminoacyl-tRNA biosynthesis

Sub-pathway: L-seryl-tRNA(Sec) from L-serine and tRNA(Sec)
Step 1 of 1: Serine--tRNA ligase, gene serS (SSO0602), UniProt O33780, EC 6.1.1.11
  tRNA(Ser) + L-serine + ATP = L-seryl-tRNA(Ser) + AMP + diphosphate + H(+) [RHEA:12292]
  tRNA(Sec) + L-serine + ATP = L-seryl-tRNA(Sec) + AMP + diphosphate + H(+) [RHEA:42580]
  Location: Cytoplasm
  Evidence for the pathway: by sequence model
